Organism: Schizosaccharomyces pombe
Source: Gene Ontology annotations (PomBase)

Targets (21):
- pma1 (SPAC1071.10c), P3-type proton ATPase Pma1: target of RNA polymerase II cis-regulatory region sequence-specific DNA binding, high-throughput direct assay, PMID 40015273
- SPOM_SPAC26F1.11 (SPAC26F1.11), uncharacterized protein: target of RNA polymerase II cis-regulatory region sequence-specific DNA binding, high-throughput direct assay, PMID 40015273
- pfl2 (SPAPB15E9.01c), protein Pfl2: target of RNA polymerase II cis-regulatory region sequence-specific DNA binding, high-throughput direct assay, PMID 40015273
- pof15 (SPAPB1A10.14), F-box protein: target of RNA polymerase II cis-regulatory region sequence-specific DNA binding, high-throughput direct assay, PMID 40015273
- rpn502 (SPAPB8E5.02c), 19S proteasome regulatory subunit Rpn502: target of RNA polymerase II cis-regulatory region sequence-specific DNA binding, high-throughput direct assay, PMID 40015273
- mae1 (SPAPB8E5.03), plasma membrane malate/succinate:proton symporter Mae1: target of RNA polymerase II cis-regulatory region sequence-specific DNA binding, high-throughput direct assay, PMID 40015273
- sup3 (SPATRNASER.03), tRNA-Ser: target of RNA polymerase II cis-regulatory region sequence-specific DNA binding, high-throughput direct assay, PMID 40015273
- fhn1 (SPBC1685.13), eisosome assembly protein Fhn1: target of RNA polymerase II cis-regulatory region sequence-specific DNA binding, high-throughput direct assay, PMID 40015273
- SPOM_SPBC409.08 (SPBC409.08), spermine family transporter: target of RNA polymerase II cis-regulatory region sequence-specific DNA binding, high-throughput direct assay, PMID 40015273
- SPOM_SPBC530.11C (SPBC530.11c), transcription factor: target of RNA polymerase II cis-regulatory region sequence-specific DNA binding, high-throughput direct assay, PMID 40015273
- mpe1 (SPBP8B7.15c), RBBP6 family ubiquitin-protein ligase E3: target of RNA polymerase II cis-regulatory region sequence-specific DNA binding, high-throughput direct assay, PMID 40015273
- SPOM_SPBTRNAGLU.05 (SPBTRNAGLU.05), tRNA-Glu: target of RNA polymerase II cis-regulatory region sequence-specific DNA binding, high-throughput direct assay, PMID 40015273
- SPOM_SPNCRNA.1035 (SPNCRNA.1035), ncRNA: target of RNA polymerase II cis-regulatory region sequence-specific DNA binding, high-throughput direct assay, PMID 40015273
- SPOM_SPNCRNA.1054 (SPNCRNA.1054), ncRNA: target of RNA polymerase II cis-regulatory region sequence-specific DNA binding, high-throughput direct assay, PMID 40015273
- SPOM_SPNCRNA.1165 (SPNCRNA.1165), ncRNA: target of RNA polymerase II cis-regulatory region sequence-specific DNA binding, high-throughput direct assay, PMID 40015273
- SPOM_SPNCRNA.1415 (SPNCRNA.1415), ncRNA: target of RNA polymerase II cis-regulatory region sequence-specific DNA binding, high-throughput direct assay, PMID 40015273
- SPOM_SPNCRNA.1416 (SPNCRNA.1416), ncRNA: target of RNA polymerase II cis-regulatory region sequence-specific DNA binding, high-throughput direct assay, PMID 40015273
- SPOM_SPNCRNA.92 (SPNCRNA.92), ncRNA: target of RNA polymerase II cis-regulatory region sequence-specific DNA binding, high-throughput direct assay, PMID 40015273
- SPOM_SPNCRNA.93 (SPNCRNA.93), ncRNA: target of RNA polymerase II cis-regulatory region sequence-specific DNA binding, high-throughput direct assay, PMID 40015273
- SPOM_SPNCRNA.954 (SPNCRNA.954), ncRNA: target of RNA polymerase II cis-regulatory region sequence-specific DNA binding, high-throughput direct assay, PMID 40015273
- srp7 (SPNCRNA.98), ncRNA: target of RNA polymerase II cis-regulatory region sequence-specific DNA binding, high-throughput direct assay, PMID 40015273

Regulon: SPAC1327.01c regulon
Regulator gene: transcription factor
